Ortholog: UDP-2,3-diacylglucosamine hydrolase
KEGG ortholog K03269
Symbol: lpxH
EC: 3.6.1.54

Reactions catalysed:
UDP-2,3-bis(3-hydroxytetradecanoyl)glucosamine + H2O <=> UMP + Lipid X (R04549)

Pathways:
Lipopolysaccharide biosynthesis (map00540)
Metabolic pathways (map01100)

Modules:
KDO2-lipid A biosynthesis, Raetz pathway, LpxL-LpxM type (M00060)
KDO2-lipid A biosynthesis, Raetz pathway, non-LpxL-LpxM type (M00866)

Functional classification:
KEGG Orthology (KO) > Brite Hierarchies > Protein families: metabolism > Lipopolysaccharide biosynthesis proteins
Enzymes > 3. Hydrolases > 3.6  Acting on acid anhydrides > 3.6.1  In phosphorus-containing anhydrides > 3.6.1.54  UDP-2,3-diacylglucosamine diphosphatase
Lipopolysaccharide biosynthesis proteins > Lipid A

Genes in model organisms:
Escherichia coli K-12 MG1655: lpxH
Pseudomonas aeruginosa PAO1: PA1792

Cross-references:
COG: COG2908
GO: 0008758

References:
Babinski KJ et al. The Escherichia coli gene encoding the UDP-2,3-diacylglucosamine pyrophosphatase of lipid A biosynthesis. J Biol Chem 277:25937-46 (2002) doi:10.1074/jbc.M204067200
